Organism: Homo sapiens

Ligands in cell-cell communication lists:
1. VWF (von Willebrand factor): listed by CellTalkDB, ConnectomeDB2025, LIANA consensus; PMID 30124466
2. POSTN (Periostin): listed by ConnectomeDB2025; PMID 36325910
3. RELN (Reelin): listed by ConnectomeDB2025; PMID 36325910
4. TGFBI (Transforming growth factor-beta-induced protein ig-h3): listed by ConnectomeDB2025; PMID 36325910

Receptor: STAB2
Protein name: Stabilin-2